Regulon: CueR regulon
Species: Shewanella oneidensis MR-1
Database: RegPrecise 3
Biological process: Copper resistance
Effector: Copper ion, (Cu+)
Regulator family: MerR
Regulator locus tag: SO1687
Regulog: CueR - Shewanellaceae
Regulator type: Transcription factor
Regulation mode: activator (repressor)
Size: 1 genes in 1 operons
Method: comparative genomics reconstruction; positions are relative to the first gene's start codon

Regulated operons:
Operon copA
  Site: ACTCTCCCGTGATGGGAGACT at -65 (score 6.5)
  copA (SO_1689): Copper-translocating P-type ATPase (EC 3.6.3.4)
